TGFBR3 in tumor-formation and migration
Decreased TGFBR3/betaglycan expression enhances the metastatic abilities of renal cell carcinoma cells through TGF-β-dependent and -independent mechanisms. Jun Nishida, et al. Oncogene. 2018;37(16):2197-2212. PMC5906456, F8

Decreased expression of TGFBR3 induces tumor-forming and migratory ability in ccRCC cells. Loss of TGFBR3 enhances the metastatic phenotype of ccRCC cells through distinct pathways. Tumor-forming ability is regulated by the TGF-β2-TGFBR3-ALDH pathway in the CIC population. Cell migration is regulated by TGFBR3 through lamellipodium formation and the FAK-PI3K signaling pathway in a TGF-β-TβRI-independent manner

Possible Homo sapiens genes, matched automatically to the figure's text: TGFBR1, TGFBR3, TGFB2, TGFBR2, ALDH1A1
